poly(glycerol phosphate) wall teichoic acid biosynthesis (MetaCyc pathway; reactions matched in BKMS-react)

- UDP-N-acetylglucosamine 2-epimerase (non-hydrolysing) (EC 5.1.3.14) [Escherichia coli K-12 wecB; Bacillus subtilis subsp. subtilis str. 168 mnaA]: UDP-N-acetyl-alpha-D-glucosamine = UDP-N-acetyl-alpha-D-mannosamine
   note: possibly intermediate (2-acetamido-D-glucal); natural substrates
   ids: KEGG R00420; MetaCyc UDPGLCNACEPIM-RXN; SABIO-RK 875; BRENDA BR189
- UDP-N-acetylglucosamine-undecaprenyl-phosphate N-acetylglucosaminephosphotransferase (EC 2.7.8.33) [Escherichia coli K-12 wecA; Bacillus subtilis subsp. subtilis str. 168 tagO]: UDP-N-acetyl-alpha-D-glucosamine + ditrans,octacis-undecaprenyl phosphate = UMP + N-acetyl-alpha-D-glucosaminyl-diphospho-ditrans,octacis-undecaprenol
   note: natural substrates
   ids: KEGG R08856; MetaCyc GLCNACPTRANS-RXN; BRENDA BR49478
- L-glutamine-phosphate cytidylyltransferase (EC 2.7.7.103); glycerol-3-phosphate cytidylyltransferase (EC 2.7.7.39) [Bacillus subtilis subsp. subtilis str. 168 tagD]: CTP + sn-glycerol 3-phosphate = diphosphate + CDP-glycerol
   note: natural substrates
   ids: KEGG R00856; MetaCyc 2.7.7.39-RXN; BRENDA BR48081,BS359875
- D-alanine-[D-alanyl-carrier protein] ligase (EC 6.2.1.54) [Bacillus subtilis subsp. subtilis str. 168 dltA]: ATP + D-alanine + holo-[D-alanyl-carrier protein] = AMP + diphosphate + D-alanyl-[D-alanyl-carrier protein]
   note: natural substrates, protein
   ids: MetaCyc RXN-18014; BRENDA BR52380
-  (EC 2.3.2.M5): D-alanyl-[D-alanyl carrier protein] + phosphatidylglycerol = 2-O-D-alanyl-1-O-phosphatidylglycerol + holo [D-alanyl carrier protein]
   note: natural substrates, generic, protein
   ids: MetaCyc RXN-18013
- teichoic acid glycerol-phosphate primase (EC 2.7.8.44) [Bacillus subtilis subsp. subtilis str. 168 tagB]: beta-D-ManNAc-(1rarr4)-alpha-D-GlcNAc-PP-Und + CDP-glycerol = H+ + Gro-P-beta-D-ManNAc-(1rarr4)-alpha-D-GlcNAc-PP-Und + CMP
   note: natural substrates
   ids: MetaCyc TEICHOICSYN3-RXN
- poly(glycerol-phosphate) alpha-glucosyltransferase (EC 2.4.1.52) [Bacillus subtilis subsp. subtilis str. 168 tagE]: UDP-alpha-D-glucose + (Gro-P)n-Gro-P-ManNAc-GlcNAc-PP-undecaprenol = [(2-Glc)-Gro-P]n-Gro-P-ManNAc-GlcNAc-PP-undecaprenol + UDP + H+
   note: natural substrates, polymer
   ids: MetaCyc TEICHOICSYN5-RXN
-  (EC 2.7.8.M1): polyisoprenyl-major wall teichoate (B. subtilis 168) + Und-PP-[beta-D-GlcNAc-(1rarr4)]-MurNAc-L-Ala-gamma-D-Glu-meso-DAP-D-Ala-D-Ala + H2O = peptidoglycan-major wall teichoate complex (B. subtilis 168) + di-trans,octa-cis-undecaprenyl phosphate + di-trans,octa-cis-undecaprenyl diphosphate + H+
   note: natural substrates, generic, polymer
   ids: MetaCyc TEICHOICSYN8-RXN
- N-acetylglucosaminyldiphosphoundecaprenol N-acetyl-beta-D-mannosaminyltransferase (EC 2.4.1.187) [Bacillus subtilis subsp. subtilis str. 168 tagA]: UDP-N-acetyl-alpha-D-mannosamine + N-acetyl-alpha-D-glucosaminyl-diphospho-ditrans,octacis-undecaprenol = UDP + N-acetyl-beta-D-mannosaminyl-(1->4)-N-acetyl-alpha-D-glucosaminyl-diphospho-ditrans,octacis-undecaprenol
   note: natural substrates
   ids: KEGG R05566,R06129; MetaCyc TEICHOICSYN2-RXN; BRENDA BR44182
- teichoic acid poly(glycerol phosphate) polymerase (EC 2.7.8.12) [Bacillus subtilis subsp. subtilis str. 168 tagF]: Gro-P-beta-D-ManNAc-(1rarr4)-alpha-D-GlcNAc-PP-Und + CDP-glycerol = (Gro-P)n-Gro-P-ManNAc-GlcNAc-PP-undecaprenol + CMP
   note: natural substrates, polymer
   ids: MetaCyc TEICHOICSYN4-RXN
-  (EC 2.3.1.M32): 2-O-D-alanyl-1-O-phosphatidylglycerol + [(2-Glc)-Gro-P]n-Gro-P-ManNAc-GlcNAc-PP-undecaprenol = phosphatidylglycerol + polyisoprenyl-major wall teichoate (B. subtilis 168)
   note: natural substrates, generic, polymer
   ids: MetaCyc 6.3.2.16-RXN
- ABC-type teichoic-acid transporter (EC 7.5.2.4) [Bacillus subtilis subsp. subtilis str. 168 tagH]: [(2-Glc)-Gro-P]n-Gro-P-ManNAc-GlcNAc-PP-undecaprenol + ATP + H2O = [(2-Glc)-Gro-P]n-Gro-P-ManNAc-GlcNAc-PP-undecaprenol + ADP + phosphate + H+
   note: natural substrates, polymer
   ids: MetaCyc RXN-18028
Gene names in square brackets are Swiss-Prot proteins with that EC number.